Text mining of the figure suggests these Homo sapiens genes: DICER1, DGCR8, SCPEP1, DROSHA

Caption: MicroRNA biogenesis and mechanism of action [composed from Ref. (–)]. 1. MicroRNA genes can be found as independent transcriptional units, or embedded within introns, and occasionally exons of other genes. In the canonical pathway, microRNA are transcribed as long primary miRNA transcripts (pri-miRNAs) by RNA polymerase II (and occasionally RNA polymerase III). Pri-miRNAs can be several kilobases long and can contain the stem loops of several mature miRNAs (giving rise to miRNA clusters—see Box ). In the non-canonical pathway, miRNA precursors lie in mRNA introns (“miRtrons”). 2. Pri-miRNAs are processed by the nuclear protein DGCR8 (DiGeorge syndrome critical 8 region) and the enzyme DROSHA into hair pin shaped structures called pre-miRNA transcripts. In the non-canonical pathway, miRNA precursors in mRNA introns are spliced out and bypass DGCR8/DROSHA. 3. Pre-miRNAs are exported to the cytoplasm by exportin-5. 4. The enzyme DICER cleaves the pre-miRNA hairpin loop to produce a mature miRNA duplex. 5. One strand of the miRNA duplex (the guide strand) associates with Argonaut (AGO) protein in the RNA induced silencing complex (RISC). The remaining strand (termed the passenger strand) is degraded. In most cases, there is a preference for which strand is incorporated due to factors like thermodynamic stability. 6. The mature single-stranded miRNA in the miR-RISC complex binds to complementary sequences in the 3′ untranslated region of mRNA molecule, preventing translation. Bound mRNA may be degraded or stored for translation later (). Bound mRNA may be sequestered into processing bodies (p-bodies) possibly for later release ().
Paper: The Clinical Application of MicroRNAs in Infectious Disease. Ruth E. Drury, et al. Front Immunol. 2017;8:1182. PMC5622146, Figure 1
Pathway figure: MicroRNA biogenesis and mechanism of action [composed from Ref
